DNA-directed RNA polymerase II subunit RPB11
KEGG ortholog K03008
Symbol: RPB11, POLR2J

[Pathways]
RNA polymerase (map03020)
Nucleotide excision repair (map03420)
Huntington disease (map05016)

[Functional classification]
KEGG Orthology (KO) > Brite Hierarchies > Protein families: genetic information processing > Transcription machinery
KEGG Orthology (KO) > Brite Hierarchies > Protein families: genetic information processing > DNA repair and recombination proteins
Transcription machinery > Eukaryotic type > RNA polymerase II system > RNA polymerase II > Core subunits
DNA repair and recombination proteins > Eukaryotic type > SSBR (single strand breaks repair) > NER (nucleotide excision repair) > TCR (transcription coupled repair) factors > DNA-directed RNA polymerase II complex
RNA polymerases [br01611.html] > RNA polymerases in prokaryotes and eukaryotes

[Genes in model organisms]
Homo sapiens (human): POLR2J2, POLR2J, POLR2J3
Mus musculus (house mouse): Polr2j
Drosophila melanogaster (fruit fly): Polr2J
Caenorhabditis elegans (nematode): rpb-11
Saccharomyces cerevisiae (budding yeast): RPB11
Arabidopsis thaliana (thale cress): NRPB11
Rattus norvegicus (rat): Polr2j
Danio rerio (zebrafish): polr2j
Schizosaccharomyces pombe (fission yeast): rpb11
Oryza sativa japonica (Japanese rice): 4342517

[Cross-references]
COG: COG1761

[References]
Kershnar E et al. Immunoaffinity purification and functional characterization of human transcription factor IIH and RNA polymerase II from clonal cell lines that conditionally express epitope-tagged subunits of the multiprotein complexes. J Biol Chem 273:34444-53 (1998) PMID:9852112
